EC 2.4.2.30: NAD+ ADP-ribosyltransferase (BRENDA) (part 2 of 5)
Reaction: NAD+ + (ADP-D-ribosyl)n-acceptor = nicotinamide + (ADP-D-ribosyl)n+1-acceptor + H+

Tiemann, B.; Depping, R.; Gineikiene, E.; Kaliniene, L.; Nivinskas, R.; Rueger, W. ModA and ModB, two ADP-ribosyltransferases encoded by bacteriophage T4: Catalytic properties and mutation analysis (2004), J. Bacteriol., 186, 7262-7272.
Organisms: Tequatrovirus T4, Tequatrovirus T4 ModA, Tequatrovirus T4 ModB
Protein: alt (P12726) (alt (P12726): ModA; alt (P12726): ModB) [Tequatrovirus T4]; alt (P12726) (ModA) [Tequatrovirus T4 ModA]; alt (P12726) (ModB) [Tequatrovirus T4 ModB]
Natural substrates and products: NAD+ + RNA polymerase -> nicotinamide + (ADP-D-ribosyl)-RNA polymerase (three ADP-ribosyltransferases, Alt, ModA, and ModB participate in the regulation of the T4 replication cycle by ADP-ribosylating a defined set of host proteins. ADP-ribosylation of RNA polymerase and of other host proteins allows initial phage-directed mRNA synthesis reactions to escape from host control) [Tequatrovirus T4, Tequatrovirus T4 ModA, Tequatrovirus T4 ModB]
Substrates and products: NAD+ + RNA polymerase -> nicotinamide + (ADP-D-ribosyl)-RNA polymerase [Tequatrovirus T4, Tequatrovirus T4 ModA, Tequatrovirus T4 ModB]
Variants: E118A (mutation reduces the toxicity of the enzyme and still allows small colonies to grow) [Tequatrovirus T4]; E163A (mutation reduces toxicity of ModA to a minor extent) [Tequatrovirus T4]; E165A (mutation in ModA reduces the toxicity to colony growth) [Tequatrovirus T4]; E171A (mutation reduces the toxicity of the enzyme and still allows small colonies to grow) [Tequatrovirus T4]; E173A (mutation largly abolishes enzyme activity) [Tequatrovirus T4]; F127A (mutation in ModA reduces the toxicity to colony growth) [Tequatrovirus T4]; F129A (mutation in ModA reduces the toxicity to colony growth) [Tequatrovirus T4]; F129A (mutation largly abolishes enzyme activity) [Tequatrovirus T4]; I176A (mutation reduces the toxicity of the enzyme and still allows small colonies to grow) [Tequatrovirus T4]; L71A (mutation largly abolishes enzyme activity) [Tequatrovirus T4]; N128A (mutation reduces toxicity of ModA to a minor extent) [Tequatrovirus T4]; N130A (mutant enzyme with toxicity close to that of wild-type enzyme) [Tequatrovirus T4]; Q116A (mutation reduces toxicity of ModA to a minor extent) [Tequatrovirus T4]; Q164A (mutation reduces toxicity of ModA to a minor extent) [Tequatrovirus T4]; Q172A (mutant enzyme with toxicity close to that of wild-type enzyme) [Tequatrovirus T4]; R72A (mutation in ModA reduces the toxicity to colony growth) [Tequatrovirus T4]; R73A (mutation largly abolishes enzyme activity) [Tequatrovirus T4]; S109A (mutation in ModA reduces the toxicity to colony growth) [Tequatrovirus T4]; S111A (mutant enzyme with toxicity close to that of wild-type enzyme) [Tequatrovirus T4]; Y131A (mutation largly abolishes enzyme activity) [Tequatrovirus T4]
Names used: ModA [Tequatrovirus T4]; ModB [Tequatrovirus T4]

Bourgeois, C.; Okazaki, I.; Cavanaugh, E.; Nightingale, M.; Moss, J. Identification of regulatory domains in ADP-ribosyltransferase-1 that determine transferase and NAD glycohydrolase activities (2003), J. Biol. Chem., 278, 26351-26355.
Organisms: Mus musculus
Substrates and products: ART1 is an arginine-specific transferase
Variants: DELTA106-288 (mutant enzyme has NADase activity, lack of transferase activity); DELTA24288 (signal sequences necessary for export from the ER (at the amino terminus) and addition of a GPI-anchor (at the carboxyl terminus) are deleted. The resulting mutants retain the catalytic properties of the mature wild-type ART1. Their NADase activities relative to transferase activities are very low, and nicotinamide release is enhanced in the presence of the ADP-ribose acceptor, agmatine); DELTA24293 (signal sequences necessary for export from the ER (at the amino terminus) and addition of a GPI-anchor (at the carboxyl terminus) are deleted. The resulting mutants retain the catalytic properties of the mature wild-type ART1. Their NADase activities relative to transferase activities are very low, and nicotinamide release is enhanced in the presence of the ADP-ribose acceptor, agmatine)
Names used: ADP-ribosyltransferase-1; mono-ADP-ribosyltransferase

Lonskaya, I.; Potaman, V.N.; Shlyakhtenko, L.S.; Oussatcheva, E.A.; Lyubchenko, Y.L.; Soldatenkov, V.A. Regulation of poly(ADP-ribose) polymerase-1 by DNA structure-specific binding (2005), J. Biol. Chem., 280, 17076-17083.
Organisms: Homo sapiens
Natural substrates and products: mechanistic basis for the physiological function of PARP-1 in the dynamics of the local modulation of chromatin structure. PARP-1 activation upon binding to base-unpaired regions and stem-loops structures in DNA leads to a local PAR modification of histones and non-histone proteins at genomic sites where such DNA structures are formed. Subsequent PARP-1 automodification results in its dissociation from DNA leading to an enzymatic self-inactivation thus ensuring a transient character of chromatin ADP-ribosylation. In combination with the PAR-glycohydrolase degradation of ADP-ribose polymers on acceptor proteins, PARP-1 interaction with DNA secondary structures provides a mechanism for local and transient chromatin modification by PAR during physiological nuclear processes
Substrates and products: NAD+ + histone H1 -> nicotinamide + (ADP-D-ribosyl)-histone H1
Names used: poly(ADP-ribose) polymerase-1

Mendoza-Alvarez, H.; Alvarez-Gonzalez, R. The 40 kDa carboxy-terminal domain of poly(ADP-ribose) polymerase-1 forms catalytically competent homo- and heterodimers in the absence of DNA (2004), J. Mol. Biol., 336, 105-114.
Organisms: Gallus gallus
Substrates and products: NAD+ + poly(ADP-ribose) polymerase-1 -> nicotinamide + (ADP-ribosyl)-poly(ADP-ribose) polymerase-1 (the 40 kDa CD fragment of avian PARP-1 efficiently catalyzes a covalent auto-poly-(ADP-ribosyl)ation reaction via an intermolecular mechanism that is completely independent of DNA)
Cloning: 40 kDa carboxy-terminal catalytic fragment of PARP-1 comprising residues 6541014 is genetically expressed in insect cells (Spodoptera frugiperda, Sf9)
Names used: PARP-1; poly(ADP-ribose) polymerase-1

Masignani, V.; Balducci, E.; Di Marcello, F.; Savino, S.; Serruto, D.; Veggi, D.; Bambini, S.; Scarselli, M.; Arico, B.; Comanducci, M.; Adu-Bobie, J.; Giuliani, M.M.; Rappuoli, R.; Pizza, M. NarE: a novel ADP-ribosyltransferase from Neisseria meningitidis (2003), Mol. Microbiol., 50, 1055-1067.
Organisms: Neisseria meningitidis
Substrates and products: narE possesses ADP-ribosylating and NAD-glycohydrolase activities
Localisation: periplasm (despite the absence of a signal peptide, the protein is efficiently exported into periplasm)
Cloning: expression in Escherichia coli as a histidine-tag fusion protein
Names used: NarE

Bette-Bobillo, P.; Giro, P.; Sainte-Marie, J.; Vidal, M. Exoenzyme S from P. aeruginosa ADP ribosylates rab4 and inhibits transferrin recycling in SLO-permeabilized reticulocytes (1998), Biochem. Biophys. Res. Commun., 244, 336-341.
Organisms: Pseudomonas aeruginosa
Natural substrates and products: NAD+ + (ADP-D-ribosyl)n-rab4 -> nicotinamide + (ADP-D-ribosyl)n+1-rab4 (ADP-ribosylation affects Rab4 function in membrane recycling)

Henriksson, M.L.; Sundin, C.; Jansson, A.L.; Forsberg, A.; Palmer, R.H.; Hallberg, B. Exoenzyme S shows selective ADP-ribosylation and GTPase-activating protein (GAP) activities towards small GTPases in vivo (2002), Biochem. J., 367, 617-628.
Organisms: Pseudomonas aeruginosa
Natural substrates and products: NAD+ + (ADP-D-ribosyl)n-acceptor -> nicotinamide + (ADP-D-ribosyl)n+1-acceptor (ExoS can modify multiple GTPases of the Ras superfamily in vivo. ExoS modulates the activity of several of GTP-binding proteins, such as Ras, Rap1, Rap2, Ral, Rac1, RhoA and Cdc42. It is suggested that ExoS is the major ADP-ribosyltransferase protein modulating small GTPase function encoded by Pseudomonas aeruginosa)
Substrates and products: NAD+ + (ADP-D-ribosyl)n-acceptor -> nicotinamide + (ADP-D-ribosyl)n+1-acceptor
Names used: exoenzyme S; ExoS

Liu, S.; Kulich, S.M.; Barbieri, J.T. Identification of glutamic acid 381 as a candidate active site residue of Pseudomonas aeruginosa exoenzyme S (1996), Biochemistry, 35, 2754-2758.
Organisms: Pseudomonas aeruginosa
Substrates and products: NAD+ + (ADP-D-ribosyl)n-soybean-trypsin-inhibitor -> nicotinamide + (ADP-D-ribosyl)n+1-soybean-trypsin-inhibitor
KM: 0.049 mM for (ADP-D-ribosyl)n-soybean-trypsin-inhibitor (DELTAN222); 0.23 mM for (ADP-D-ribosyl)n-soybean-trypsin-inhibitor (DELTAN222/E381S); 0.387 mM for (ADP-D-ribosyl)n-soybean-trypsin-inhibitor (DELTAN222/E381D); 0.429 mM for (ADP-D-ribosyl)n-soybean-trypsin-inhibitor (DELTAN222/E381A)
Variants: DELTAN222 (the carboxy-terminal 222 amino acids, catalytic domain); DELTAN222/E381A (possesses 0.02% of the ADP-ribosyltransferase activity of DELTAN222. KM-value for (ADP-D-ribosyl)n-soybean-trypsin-inhibitor is 8.7fold higher than the KM-value for DELTAN222); DELTAN222/E381D (possesses 0.6% of the ADP-ribosyltransferase activity of DELTAN222. KM-value for (ADP-D-ribosyl)n-soybean-trypsin-inhibitor is 7.9fold higher than the KM-value for DELTAN222); DELTAN222/E381S (possesses 0.01% of the ADP-ribosyltransferase activity of DELTAN222. KM-value for (ADP-D-ribosyl)n-soybean-trypsin-inhibitor is 4.7fold higher than the KM-value for DELTAN222); DELTAN222/E387A (possesses 31% of the ADP-ribosyltransferase activity of DELTAN222); DELTAN222/E399A (possesses 28% of the ADP-ribosyltransferase activity of DELTAN222); DELTAN222/E414A (possesses 20% of the ADP-ribosyltransferase activity of DELTAN222)
Storage: -20°C, 40% glycerol, stable for several months
Cloning: catalytic domain DELTAN22 and DELTAN222 mutants, expression in Escherichia coli
Purification: recombinant catalytic domain DELTAN22 and DELTAN222 mutants, expression in Escherichia coli
Names used: exoenzyme S

Masters, S.C.; Pederson, K.J.; Zhang, L.; Barbieri, J.T.; Fu, H. Interaction of 14-3-3 with a nonphosphorylated protein ligand, exoenzyme S of Pseudomonas aeruginosa (1999), Biochemistry, 38, 5216-5221.
Organisms: Pseudomonas aeruginosa
Natural substrates and products: exoenzyme S and 14-3-3 interact in a direct fashion, interaction involves the conserved amphiphatic groove of 14-3-3
Names used: exoenzyme S

Maresso, A.W.; Riese, M.J.; Barbieri, J.T. Molecular heterogeneity of a type III cytotoxin, Pseudomonas aeruginosa exoenzyme S (2003), Biochemistry, 42, 14249-14257.
Organisms: Pseudomonas aeruginosa, Pseudomonas aeruginosa ExoS
Protein: ExoS [Pseudomonas aeruginosa, Pseudomonas aeruginosa ExoS]
Variants: E381D (mutant deficient in ADP-ribosyltransferase activity, possesses pI heterogeneity that is different than that of auto-ADP-ribosylated wild-type ExoS) [Pseudomonas aeruginosa]
pI: 5.3 (isoelectric focusing. ExoS shows pI heterogeneity, that is independent of a mass change and thus represents molecular charge conformers) [Pseudomonas aeruginosa]; 5.5 (isoelectric focusing. ExoS shows pI heterogeneity, that is independent of a mass change and thus represents molecular charge conformers) [Pseudomonas aeruginosa]; 5.7 (isoelectric focusing. ExoS shows pI heterogeneity, that is independent of a mass change and thus represents molecular charge conformers) [Pseudomonas aeruginosa]; 5.9 (isoelectric focusing. ExoS shows pI heterogeneity, that is independent of a mass change and thus represents molecular charge conformers) [Pseudomonas aeruginosa]
Names used: exoenzyme S [Pseudomonas aeruginosa]; ExoS [Pseudomonas aeruginosa]

Sundin, C.; Hallberg, B.; Forsberg, A. ADP-ribosylation by exoenzyme T of Pseudomonas aeruginosa induces an irreversible effect on the host cell cytoskeleton in vivo (2004), FEMS Microbiol. Lett., 234, 87-91.
Organisms: Pseudomonas aeruginosa
Natural substrates and products: NAD+ + (ADP-D-ribosyl)n-acceptor -> nicotinamide + (ADP-D-ribosyl)n+1-acceptor (ExoT modifies and inactivates host cell proteins involved in maintaining the actin cytoskeleton in vivo by two independent mechanisms. ADP-ribosylation activity of ExoT induces an irreversible disruption of actin microfilaments of infected Hela cells)
Names used: exoenzyme T; ExoT

Baker, N.R.; Minor, V.; Deal, C.; Shahrabadi, M.S.; Simpson, D.A.; Woods, D.E. Pseudomonas aeruginosa exoenzyme S is an adhesion (1991), Infect. Immun., 59, 2859-2863.
Organisms: Pseudomonas aeruginosa
Natural substrates and products: exoenzyme S is an important adhesin
Names used: exoenzyme S

Coburn, J.; Gill, D.M. ADP-ribosylation of p21ras and related proteins by Pseudomonas aeruginosa exoenzyme S (1991), Infect. Immun., 59, 4259-4262.
Organisms: Pseudomonas aeruginosa
Natural substrates and products: NAD+ + (ADP-D-ribosyl)n-p21ras -> nicotinamide + (ADP-D-ribosyl)n+1-p21ras (ADP-ribosylation of p21ras does not alter interactions with guanidine nucleotides. Possible function of the enzyme in pathogenesis)
Substrates and products: NAD+ + (ADP-D-ribosyl)n-p21ras -> nicotinamide + (ADP-D-ribosyl)n+1-p21ras; NAD+ + (ADP-D-ribosyl)n-Rab2 -> nicotinamide + (ADP-D-ribosyl)n+1-Rab2; NAD+ + (ADP-D-ribosyl)n-Rab3 -> nicotinamide + (ADP-D-ribosyl)n+1-Rab3; NAD+ + (ADP-D-ribosyl)n-rab4 -> nicotinamide + (ADP-D-ribosyl)n+1-rab4; NAD+ + (ADP-D-ribosyl)n-Rap1A -> nicotinamide + (ADP-D-ribosyl)n+1-Rap1A
Names used: exoenzyme S

Kulich, S.M.; Frank, D.W.; Barbieri, J.T. Purification and characterization of exoenzyme S from Pseudomonas aeruginosa 388 (1993), Infect. Immun., 61, 307-313.
Organisms: Pseudomonas aeruginosa, Pseudomonas aeruginosa 388
Protein: 388 [Pseudomonas aeruginosa, Pseudomonas aeruginosa 388]
Source tissue: culture fluid [Pseudomonas aeruginosa]; culture supernatant [Pseudomonas aeruginosa]
Subunits: exoenzyme S activity and 53000 Da and 49000 Da proteins cofractionate, SDS-PAGE [Pseudomonas aeruginosa]
Molecular weight: 300000 Da (ultrafiltration) [Pseudomonas aeruginosa]

Knight, D.A.; Finck-Barbancon, V.; Kulich, S.M.; Barbieri, J.T. Functional domains of Pseudomonas aeruginosa exoenzyme S (1995), Infect. Immun., 63, 3182-3186.
Organisms: Pseudomonas aeruginosa
Substrates and products: NAD+ + (ADP-D-ribosyl)n-soybean-trypsin-inhibitor -> nicotinamide + (ADP-D-ribosyl)n+1-soybean-trypsin-inhibitor
KM: 0.03 mM for (ADP-D-ribosyl)n-soybean-trypsin-inhibitor (recombinant full-length enzyme); 0.037 mM for (ADP-D-ribosyl)n-soybean-trypsin-inhibitor (recombinant DELTAN222)
kcat: 0.0031 s-1 for (ADP-D-ribosyl)n-soybean-trypsin-inhibitor (recombinant DELTAN222); 0.008 s-1 for (ADP-D-ribosyl)n-soybean-trypsin-inhibitor (recombinant full-length enzyme)
Variants: DELTAN222 (carboxyl-terminal 222 amino acids of exoenzyme S, catalyzes the ADP-ribosylation of soybean trypsin inhibitor at a rate sixfold greater than rHisExoS. Relative to rHisExoS, DN222 has a similar affinity for NAD, a threefold greater affinity for soybean trypsin inhibitor, and a four- to eight-fold greater turnover number for the ADP-ribosylation of soybean trypsin inhibitor. DN222 does not chromatograph as an aggregate, which shows that the amino-terminal 99 amino acids of exoenzyme S are responsible for the aggregation phenotype)
Cloning: expressed in Escherichia coli as a soluble, cytosolic His function protein, rHisExoS
Purification: recombinant cytosolic His function protein, rHisExoS
Names used: exoenzyme S

Knight, D.A.; Barbieri, J.T. Ecto-ADP-ribosyltransferase activity of Pseudomonas aeruginosa exoenzyme S (1997), Infect. Immun., 65, 3304-3309.
Organisms: Pseudomonas aeruginosa
Substrates and products: NAD+ + (ADP-D-ribosyl)n-apolipoprotein -> nicotinamide + (ADP-D-ribosyl)n+1-apolipoprotein; NAD+ + (ADP-D-ribosyl)n-immunoglobulin A -> nicotinamide + (ADP-D-ribosyl)n+1-immunoglobulin A; NAD+ + (ADP-D-ribosyl)n-immunoglobulin G -> nicotinamide + (ADP-D-ribosyl)n+1-immunoglobulin G (preferentially IgG3)

McGuffie, E.M.; Frank, D.W.; Vincent, T.S.; Olson, J.C. Modification of Ras in eukaryotic cells by Pseudomonas aeruginosa exoenzyme S (1998), Infect. Immun., 66, 2607-2613.
Organisms: Pseudomonas aeruginosa
Natural substrates and products: NAD+ + (ADP-D-ribosyl)n-acceptor -> nicotinamide + (ADP-D-ribosyl)n+1-acceptor (intracellular Ras is modified by bacterially translocated ExoS, inhibition of target cell proliferation correlates with the efficiency of Ras modification)
Substrates and products: NAD+ + (ADP-D-ribosyl)n-acceptor -> nicotinamide + (ADP-D-ribosyl)n+1-acceptor
Names used: exoenzyme S

Radke, J.; Pederson, K.J.; Barbieri, J.T. Pseudomonas aeruginosa exoenzyme S is a biglutamic acid ADP-ribosyltransferase (1999), Infect. Immun., 67, 1508-1510.
Organisms: Pseudomonas aeruginosa
Variants: E379D (mutation inhibits expression of ADP-ribosyltransferase activity, but has little effect on the expression of NAD glycohydrolase activity); E381D (mutation inhibits expression of both ADP-ribosyltransferase activity and NAD glycohydrolase activity)

McGuffie, E.M.; Fraylick, J.E.; Hazen-Martin, D.J.; Vincent, T.S.; Olson, J.C. Differential sensitivity of human epithelial cells to Pseudomonas aeruginosa exoenzyme S (1999), Infect. Immun., 67, 3494-3503.
Organisms: Pseudomonas aeruginosa
Natural substrates and products: NAD+ + (ADP-D-ribosyl)n-acceptor -> nicotinamide + (ADP-D-ribosyl)n+1-acceptor (exoenzyme S is an ADP-ribosyltransferase produced and directly translocated into eukaryotic cells by the opportunistic pathogen Pseudomonas aeruginosa. Factors expressed by growing epithelial cells are required for the bacterial contact-dependent translocation of ExoS. As normal epithelial cells differentiate into polarized confluent monolayers, expression of these factors is altered, and cells in turn become more resistant to the effects of ExoS)
Names used: exoenzyme S; ExoS

Barbieri, A.M.; Sha, Q.; Bette-Bobillo, P.; Stahl, P.D.; Vidal, M. ADP-ribosylation of Rab5 by ExoS of Pseudomonas aeruginosa affects endocytosis (2001), Infect. Immun., 69, 5329-5334.
Organisms: Pseudomonas aeruginosa
Natural substrates and products: NAD+ + (ADP-D-ribosyl)n-Rab5 -> nicotinamide + (ADP-D-ribosyl)n+1-Rab5 (ADP-ribosylation of Rab5 by ExoS affects endocytosis. Interaction of Rab5 with endosome antigen 1 is markedly diminished after Rab5 ADP-ribosylation by ExoS)
Substrates and products: NAD+ + (ADP-D-ribosyl)n-Rab5 -> nicotinamide + (ADP-D-ribosyl)n+1-Rab5

Riese, M.J.; Barbieri, J.T. Membrane localization contributes to the in vivo ADP-ribosylation of Ras by Pseudomonas aeruginosa ExoS (2002), Infect. Immun., 70, 2230-2232.
Organisms: Pseudomonas aeruginosa
Substrates and products: NAD+ + (ADP-D-ribosyl)n-His6HRas -> nicotinamide + (ADP-D-ribosyl)n+1-His6HRas (the enzyme preferentially ADP-ribosylates membrane-associated His6HRas relative to its cytosolic His6HRasDELTACAAX with a C-terminal deletion)
Names used: ExoS

Rocha, C.L.; Coburn, J.; Rucks, E.A.; Olson, J.C. Characterization of Pseudomonas aeruginosa exoenzyme S as a bifunctional enzyme in J774A.1 macrophages (2003), Infect. Immun., 71, 5296-5305.
Organisms: Pseudomonas aeruginosa
Natural substrates and products: NAD+ + (ADP-D-ribosyl)n-RalA -> nicotinamide + (ADP-D-ribosyl)n+1-RalA (ADP-ribosylation of RalA by ExoS interferes with RalA activation and binding to its downstream effector in J774A.1 macrophages and suggests the potential of ExoS ADPRT activity to interfere with filiopodium formation through the inactivation of RalA and downstream effects mediated through the exocyst complex)
Substrates and products: NAD+ + (ADP-D-ribosyl)n-RalA -> nicotinamide + (ADP-D-ribosyl)n+1-RalA
Names used: ADPRT; exoenzyme S

Garrity-Ryan, L.; Shafikhani, S.; Balachandran, P.; Nguyen, L.; Oza, J.; Jakobsen, T.; Sargent, J.; Fang, X.; Cordwell, S.; Matthay, M.A.; Engel, J.N. The ADP ribosyltransferase domain of Pseudomonas aeruginosa ExoT contributes to its biological activities (2004), Infect. Immun., 72, 546-558.
Organisms: Pseudomonas aeruginosa
Natural substrates and products: NAD+ + (ADP-D-ribosyl)n-acceptor -> nicotinamide + (ADP-D-ribosyl)n+1-acceptor (ADPRT domain of ExoT is active in vivo and contributes to the pathogenesis of Pseudomonas aeruginosa infections)
Variants: enzyme is comprised of an N-terminal domain with GTPase activating protein activity towards Rho family GTPases and a C-terminal ADP ribosyl-transferase (ADPRT) domain with minimal activity towards a synthetic substrate in vitro. Deletion of a majority of the ADPRT domain (residues 234 to 438) or point mutations of the ADPRT catalytic site (residues 383 to 385) leads to distinct changes in host cell morphology and substantially reduces the ability of ExoT to inhibit in vitro epithelial wound healing over a 24-h period. In contrast, only subtle effects on the efficiency of ExoT-induced bacterial internalization are observed in the ADPRT mutant forms
Names used: ExoT (enzyme is comprised of an N-terminal domain with GTPase activating protein activity towards Rho family GTPases and a C-terminal ADP ribosyl-transferase (ADPRT) domain with minimal activity towards a synthetic substrate in vitro)

Barbieri, J.T. Pseudomonas aeruginosa exoenzyme S, a bifunctional type-III secreted cytotoxin (2000), Int. J. Med. Microbiol., 290, 381-387.
Organisms: Pseudomonas aeruginosa
Natural substrates and products: NAD+ + (ADP-D-ribosyl)n-acceptor -> nicotinamide + (ADP-D-ribosyl)n+1-acceptor (intracellular expression of the amino terminus of ExoS in eukaryotic cells stimulates actin reorganization without cytotoxicity, which involves small-molecular-weight GTPases of the Rho subfamily)
Substrates and products: NAD+ + (ADP-D-ribosyl)n-Ras -> nicotinamide + (ADP-D-ribosyl)n+1-Ras
Names used: exoenzyme S; ExoS

Liu, S.; Yahr, T.L.; Frank, D.W.; Barbieri, J.T. Biochemical relationships between the 53-kilodalton (Exo53) and 49-kilodalton (ExoS) forms of exoenzyme S of Pseudomonas aeruginosa (1997), J. Bacteriol., 179, 1609-1613.
Organisms: Pseudomonas aeruginosa
Protein: Exo53 form of exoenzyme S; ExoS form of exoenzyme S
Substrates and products: NAD+ + (ADP-D-ribosyl)n-Ras protein -> nicotinamide + (ADP-D-ribosyl)n+1-Ras protein; NAD+ + (ADP-D-ribosyl)n-soybean trypsin inhibitor -> nicotinamide + (ADP-D-ribosyl)n+1-soybean trypsin inhibitor
Variants: the recombinant deletion protein N223-53 which contains the catalytic domain of Exo53, comprising its 223 carboxyl-terminal residues catalyzes the FAS-dependent ADP-ribosylation of soybean trypsin inhibitor at 0.4% and of the Ras protein at 1.0% of the rates of catalysis by N222-49 (a protein comprising the 222 carboxyl-terminal residues of ExoS, which represent its catalytic domain). N223-53 possesesses binding affinities for NAD+ and SBTI similar to those of N222-49 but shows a lower rate for the ADP-ribosylation of SBTI; the recombinant deletion protein N223-53 which contains the catalytic domain of Exo53, comprising its 223 carboxyl-terminal residues catalyzes the FAS-dependent ADP-ribosylation of soybean trypsin inhibitor at 0.4% and of the Ras protein at 1.0% of the rates of catalysis by N222-49 (a protein comprising the 222 carboxyl-terminal residues of ExoS, which represent its catalytic domain). N223-53 possesesses binding affinities for NAD+ and SBTI similar to those of N222-49 but shows a lower velocity rate for the ADP-ribosylation of SBTI
Names used: Exo53; exoenzyme S; ExoS

Galloway, D.R.; Hedstrom, R.C.; McGowan, J.L.; Kessler, S.P.; Wozniak, D.J. Biochemical analysis of CRM 66. A nonfunctional Pseudomonas aeruginosa exotoxin A (1989), J. Biol. Chem., 264, 14869-14873.
Organisms: Pseudomonas aeruginosa
Substrates and products: NAD+ + (ADP-D-ribosyl)n-(EF-2) -> nicotinamide + (ADP-D-ribosyl)n+1-(EF-2) (in native conformation, CRM66 shows limited ability to modify EF-2 covalently. Upon activation with urea and dithiothreitol CRM66 loses ADP-ribosylation activity entirely, yet it retains the ability to bind NAD+. Replacement of Tyr-426 with histidine in CRM66 completely restores cytotoxicity and ADP-ribosyltransferase activity)
Activators (+): in native conformation, CRM66 shows limited ability to modify EF-2 covalently. Upon activation with urea and dithiothreitol CRM66 loses ADP-ribosylation activity entirely, yet it retains the ability to bind NAD+. Replacement of Tyr-426 with histidine in CRM66 completely restores cytotoxicity and ADP-ribosyltransferase activity
Variants: Y426H (in native conformation, CRM66 shows limited ability to modify EF-2 covalently. Upon activation with urea and dithiothreitol CRM66 loses ADP-ribosylation activity entirely, yet it retains the ability to bind NAD+. Replacement of Tyr-426 with histidine in CRM66 completely restores cytotoxicity and ADP-ribosyltransferase activity)
Purification: CRM66
Names used: CRM66

Coburn, J.; Kane, A.V.; Feig, L.; Gill, D.M. Pseudomonas aeruginosa exoenzyme S requires a eukaryotic protein for ADP-ribosyltransferase activity (1991), J. Biol. Chem., 266, 6438-6446.
Organisms: Pseudomonas aeruginosa
Substrates and products: NAD+ + (ADP-D-ribosyl)n-acceptor -> nicotinamide + (ADP-D-ribosyl)n+1-acceptor
Activators (+): FAS (exoenzyme S absolutely requires a soluble eukaryotic protein, named FAS (Factor Activating exoenzyme E), in order to ADP-ribosylate all substrates. In the presence of FAS, exoenzyme S ADP-ribosylates several proteins in lysates of Pseudomonas aeruginosa. Purification and characterization of FAS)
Names used: exoenzyme S

Ganesan, A.K.; Vincent, T.S.; Olson, J.C.; Barbieri, J.T. Pseudomonas aeruginosa exoenzyme S disrupts Ras-mediated signal transduction by inhibiting guanine nucleotide exchange factor-catalyzed nucleotide exchange (1999), J. Biol. Chem., 274, 21823-21829.
Organisms: Pseudomonas aeruginosa
Natural substrates and products: NAD+ + (ADP-D-ribosyl)n-Ras -> nicotinamide + (ADP-D-ribosyl)n+1-Ras (ADP-ribosylation of Ras at Arg41 disrupts Ras-Cdc25 interactions, which inhibits the rate-limiting step in Ras signal transduction, the activation of Ras by its guanine nucleotide exchange factor)
Substrates and products: NAD+ + (ADP-D-ribosyl)n-Ras -> nicotinamide + (ADP-D-ribosyl)n+1-Ras
Names used: exoenzyme S

Sun, J.; Barbieri, J.T. Pseudomonas aeruginosa ExoT ADP-ribosylates CT10 regulator of kinase (Crk) proteins (2003), J. Biol. Chem., 278, 32794-32800.
Organisms: Pseudomonas aeruginosa
Substrates and products: NAD+ + (ADP-D-ribosyl)n-Crk-I -> nicotinamide + (ADP-D-ribosyl)n+1-Crk-I; NAD+ + (ADP-D-ribosyl)n-Crk-II -> nicotinamide + (ADP-D-ribosyl)n+1-Crk-II
Names used: ExoT

Krall, R.; Zhang, Y.; Barbieri, J.T. Intracellular membrane localization of Pseudomonas ExoS and Yersinia YopE in mammalian cells (2004), J. Biol. Chem., 279, 2747-2753.
Organisms: Pseudomonas aeruginosa
Localisation: residues 5172 represent a membrane localization domain, which targets ExoS to perinuclear vesicles within mammalian cells
Names used: ExoS (bifunctional type-III cytotoxin. Residues 96233 comprise the Rho GTPase-activating protein domain, while residues 234453 comprise the 14-3-3-dependent ADP-ribosyltransferase domain)

Pederson, K.J.; Pal, S.; Vallis, A.J.; Frank, D.W.; Barbieri, J.T. Intracellular localization and processing of Pseudomonas aeruginosa ExoS in eukaryotic cells (2000), Mol. Microbiol., 37, 287-299.
Organisms: Pseudomonas aeruginosa
Substrates and products: NAD+ + (ADP-D-ribosyl)n-acceptor -> nicotinamide + (ADP-D-ribosyl)n+1-acceptor (ExoS is a type III cytotoxin which modulates two eukaryotic signalling pathways. The N-terminus (residues 1-234) is a GTPase activating protein for RhoGTPases, while the C-terminus (residues 232-453) encodes an ADP-ribosyltransferase)
Localisation: perinuclear space (localizes in eukaryotic cells to the perinuclear region)
Post-translational modification: proteolytic modification (the full-length form is processed to a soluble fragment, which possesses both the GAP and ADP-ribosyltransferase activities)
Names used: ExoS

Pederson, K.J.; Krall, R.; Riese, M.J.; Barbieri, J.T. Intracellular localization modulates targeting of ExoS, a type III cytotoxin, to eukaryotic signalling proteins (2002), Mol. Microbiol., 46, 1381-1390.
Organisms: Pseudomonas aeruginosa
Localisation: residues 52-72, membrane localization domain within the N-terminus of ExoS, is necessary and sufficient for membrane localization within eukaryotic cells, plays a role in targeting of ExoS to eukaryotic signalling factors
Names used: ExoS

Maresso Anthony, W.; Barbieri Joseph, T. Expression and purification of two recombinant forms of the type-III cytotoxin, Pseudomonas aeruginosa ExoS (2002), Protein Expr. Purif., 26, 432-437.
Organisms: Pseudomonas aeruginosa
Purification: the membrane-binding domain (amino acids 51-72) is involved in membrane binding and aggregation, which complicates the purification schemes. Purification of recombinant forms of ExoS that lack the membrane binding domain, rExoS78-453 and rExoSDELTA51-72. Both forms possess Rho GAP activity and ADP ribosyltransferase activity comparable to wild-type ExoS

Barbieri, J.T.; Sun, J. Pseudomonas aeruginosa ExoS and ExoT (2004), Rev. Physiol. Biochem. Pharmacol., 152, 79-92.
Organisms: Pseudomonas aeruginosa, Pseudomonas aeruginosa ExoS, Pseudomonas aeruginosa ExoT
Protein: ExoS; ExoT [Pseudomonas aeruginosa]; ExoS [Pseudomonas aeruginosa ExoS]; ExoT [Pseudomonas aeruginosa ExoT]
Substrates and products: NAD+ + (ADP-D-ribosyl)n-acceptor -> nicotinamide + (ADP-D-ribosyl)n+1-acceptor (ExoS has polysubstrate specificity and can ADP-ribosylate numerous host proteins, e.g. monomeric GTPase or vimentin. ExoS also undergoes auto-ADP-ribosylation. Ras has multiple alternative sites for ADP-ribosylation) [Pseudomonas aeruginosa, Pseudomonas aeruginosa ExoS, Pseudomonas aeruginosa ExoT]; NAD+ + (ADP-D-ribosyl)n-acceptor -> nicotinamide + (ADP-D-ribosyl)n+1-acceptor (ExoT ADP-ribosylates a restricted subset of host proteins including the Crk proteins) [Pseudomonas aeruginosa, Pseudomonas aeruginosa ExoS, Pseudomonas aeruginosa ExoT]
Localisation: membrane (membrane localization domain) [Pseudomonas aeruginosa]
Names used: ExoS (bifunctional type-III cytotoxin with an N-terminal RhoGAP domain and and C-terminal ADP-ribosylation domain) [Pseudomonas aeruginosa]; ExoT (bifunctional type-III cytotoxin with an N-terminal RhoGAP domain and and C-terminal ADP-ribosylation domain) [Pseudomonas aeruginosa]

Pagano, A.; Metrailler-Ruchonnet, I.; Aurrand-Lions, M.; Lucattelli, M.; Donati, Y.; Barazzone-Argiroffo, C. Poly(ADP-ribose) polymerase-1 (PARP-1) controls lung cell proliferation and repair after hyperoxia-induced lung damage (2007), Am. J. Physiol. Lung Cell Mol. Physiol., 293, L619-L629.
Organisms: Mus musculus, Mus musculus Sv129
Protein: Sv129 mice [Mus musculus, Mus musculus Sv129]
Natural substrates and products: PARP-1 plays an essential role in the control of cell repair and tissue remodeling after hyperoxia-induced lung injury, overview [Mus musculus, Mus musculus Sv129]
Activators (+): PARP-1 is activated in response to DNA damage and participates in DNA repair, genomic integrity and cell death [Mus musculus]
Inhibitors (-): PJ34 (potent PARP inhibitor) [Mus musculus]
Source tissue: epithelial cell [Mus musculus]; fibroblast (primary, from lung) [Mus musculus]; lung (PARP-1 in lung repair during recovery after hyperoxia, that is induced by 5-bromo-2-deoxyuridine, overview) [Mus musculus]
Variants: knockout mice show increased inflammatory response in PARP-1 -/- compared to wild-type animals, characterized by neutrophil infiltration and increased IL-6 levels in broncho-alveolar lavages, the lesions are reversible, since the extent of the hyperplastic regions is reduced after 21 days of recovery and do not result in fibrosis, phenotype, overview [Mus musculus]
Names used: PARP-1 [Mus musculus]; poly(ADP-ribose) polymerase-1 [Mus musculus]

Chen, Y.; Schnetz, M.P.; Irarrazabal, C.E.; Shen, R.F.; Williams, C.K.; Burg, M.B.; Ferraris, J.D. Proteomic identification of proteins associated with the osmoregulatory transcription factor TonEBP/OREBP: functional effects of Hsp90 and PARP-1 (2007), Am. J. Physiol. Renal Physiol., 292, F981-F992.
Organisms: Homo sapiens
Natural substrates and products: PARP-1 inhibits the transcription factor tonicity-responsive enhancer/osmotic response element-binding protein, TonEBP/OREBP. Inhibition of TonEBP/OREBP transcriptional activity by PARP-1 does not require PARP-1 catalytic activity, functional interaction anaylsis, overview
Substrates and products: the enzyme shows DNA-binding activity, and is physically associated with the transcription factor tonicity-responsive enhancer/osmotic response element-binding protein, TonEBP/OREBP
Activators (+): stable expression of the transcription factor tonicity-responsive enhancer/osmotic response element-binding protein, TonEBP/OREBP, clone KIAA0827/amino acids 1-547, in HEK-293 cells increases the expression of the enzyme
Inhibitors (-): 3-aminobenzamide
Localisation: cytoplasm; nucleus
Source tissue: HEK-293 cell
Variants: stable expression of the transcription factor tonicity-responsive enhancer/osmotic response element-binding protein, TonEBP/OREBP, amino acids 1-547, in HEK-293 cells increases the expression of the enzyme
Cloning: expression of the enzyme in HEK-293 cells using a luciferase reporter vector, PARP-1 expression analysis, overview
Names used: PARP-1; poly(ADP-ribose) polymerase-1